PACRG: innate immunity interactions
Curated in InnateDB. Organism: Homo sapiens.

APP interacts with PACRG (physical association). protein array, PMID 21832049